Rilmenidine Drug Metabolism (SMP0130702, PW132370)

Organism: Homo sapiens
Category: Metabolite Pathway / Metabolic

Description:
Rilmenidine is a drug that is not metabolized by the human body as determined by current research and biotransformer analysis. Rilmenidine passes through the liver and is then excreted from the body mainly through the kidney.

Proteins:
Solute carrier organic anion transporter family member 1B1 (SLCO1B1, Q9Y6L6)

Compounds and other labels in the diagram:
Liver

References:
PMID 29126136, PMID 10358072, PMID 10601278, PMID 10644574